Dinucleotide
KEGG compound C01910

[Properties]
  Formula: C10H18O13P2R2

[Reactions]
  Dinucleotide + H2O <=> 2 Mononucleotide (R00056, EC 3.6.1.-)

[Comment]
  Generic compound in reaction hierarchy

[Cross-references]
  PubChem: 5018
  ChEBI: 47885
